Protein: KCNJ11 (potassium inwardly rectifying channel subfamily J member 11)
Species: Homo sapiens
Database: PhosphoSitePlus regulatory sites
Protein type: Channel, potassium; Membrane protein, integral; Membrane protein, multi-pass
UniProt: Q14654

Modified sites with a known effect (2):
- T180 phosphorylation: QAHRRAEtLIFSKHA | function: receptor internalization, induced | PMID 23223335
- T224 phosphorylation: MQVVRKTtSPEGEVV | domain IRK_C | function: receptor internalization, induced; activity, inhibited | note: channel current is inhibited | PMID 23223335; 24101510
